Escherichia coli K-12 MG1655: enzymatic reactions outside pathways, EC 2.1

Source: EcoCyc

Reactions:
- S-adenosyl-L-methionine + Targlu => S-adenosyl-L-homocysteine + Targlu-Me (EC 2.1.1; CHERTARM-RXN)
   enzyme: chemotaxis protein methyltransferase, encoded by cheR (b1884); inhibited by Targlu-Me (competitive); evidence: experimental, PMID 365357
- a DNA methyl phosphotriester + a [protein]-L-cysteine => DNAn + a protein-S-methyl-L-cysteine + H+ (EC 2.1.1; RXN-17823)
   enzyme: methylphosphotriester-DNA-protein-cysteine S methyltransferase, encoded by ada (b2213); evidence: experimental, PMID 2987862
- S-adenosyl-L-methionine + Trgglu => S-adenosyl-L-homocysteine + Trgglu-Me (EC 2.1.1; CHERTRGM-RXN)
   enzyme: chemotaxis protein methyltransferase, encoded by cheR (b1884); evidence: experimental
- S-adenosyl-L-methionine + a [protein]-α-L-glutamate => a [protein]-L-glutamate-O5-methyl-ester + S-adenosyl-L-homocysteine (EC 2.1.1.80; CHER-RXN)
   enzyme: chemotaxis protein methyltransferase, encoded by cheR (b1884); inhibited by S-adenosyl-L-homocysteine, S-adenosyl-L-homocysteine (competitive); evidence: experimental
- a [protein]-L-cysteine + a DNA containing 6-O-methylguanine => a protein-S-methyl-L-cysteine + DNA (without 6-O-methylguanine) (EC 2.1.1.63; 2.1.1.63-RXN)
   enzyme: O-6-methylguanine-DNA methyltransferase, encoded by ada (b2213); evidence: experimental, PMID 2987251, 6765195, 2987862, 9618477. Note: The Ada protein irreversibly transfers the methyl group from DNA to its own cysteine residue; it has been described as a 'suicidal methyltransferase' [PMID 3887409].
   enzyme: O6-alkylguanine-DNA-alkyltransferase, encoded by ogt (b1335); evidence: experimental, PMID 3290202, 2685744, 1520330
- an O4-methylthymine in DNA + a [protein]-L-cysteine => a thymine in DNA + a protein-S-methyl-L-cysteine (EC 2.1.1.63; RXN-17824)
   enzyme: O4-methylthymine-DNA methyltransferase, encoded by ogt (b1335); evidence: experimental, PMID 3290202, 2685744, 1520330
   enzyme: O-4-methylthymine-DNA methyltransferase, encoded by ada (b2213); evidence: experimental, PMID 6370685, 2987862
- S-adenosyl-L-methionine + Tsrglu => S-adenosyl-L-homocysteine + Tsrglu-Me (EC 2.1.1; CHERTSRM-RXN)
   enzyme: chemotaxis protein methyltransferase, encoded by cheR (b1884); evidence: experimental, PMID 6782079
- S-adenosyl-L-methionine + Tapglu => S-adenosyl-L-homocysteine + Tapglu-Me (EC 2.1.1; CHERTAPM-RXN)
   enzyme: chemotaxis protein methyltransferase, encoded by cheR (b1884); evidence: experimental
- S-adenosyl-L-methionine + tellurite => methanetelluronate + S-adenosyl-L-homocysteine (EC 2.1.1.265; RXN0-6576)
   enzyme: tellurite methyltransferase, encoded by tehB (b1430); evidence: experimental, PMID 21244361
- S-adenosyl-L-methionine + uracil747 in 23S rRNA => 5-methyluracil747 in 23S rRNA + S-adenosyl-L-homocysteine + H+ (EC 2.1.1.189; RXN-11600)
   enzyme: 23S rRNA m5U747 methyltransferase, encoded by rlmC (b0859); evidence: experimental, PMID 12907714
- S-methyl-L-methionine + L-homocysteine => H+ + 2 L-methionine (EC 2.1.1.10; MMUM-RXN)
   enzyme: homocysteine S-methyltransferase, encoded by mmuM (b0261); Km S-methyl-L-methionine 45.2 µM, L-homocysteine 45 µM; kcat L-homocysteine 0.38 /s; evidence: experimental, PMID 10026151, 26564203. Note: In E. coli, this enzyme was first described in a strain called E. coli (Texas) [PMID 4861151, 5332398], which is an otherwise unidentified wild-type strain [PMID 13211684].  Kinetic constants were measured using [methyl-14C]S-adenosylmethionine as methyl donor [PMID 10026151].
- S-adenosyl-L-methionine + guanine966 in 16S rRNA => S-adenosyl-L-homocysteine + N2-methylguanine966 in 16S rRNA + H+ (EC 2.1.1.171; RXN0-6515)
   enzyme: 16S rRNA m2G966 methyltransferase, encoded by rsmD (b3465); Km guanine966 in 16S rRNA 0.0033 µM; evidence: experimental, PMID 17189261, 1766869, 22535590
- S-adenosyl-L-methionine + adenine37 in tRNA1val => S-adenosyl-L-homocysteine + N6-methyladenine37 in tRNA1val + H+ (EC 2.1.1.223; RXN-12480)
   enzyme: tRNA m6A37 methyltransferase, encoded by yfiC (b2575); evidence: experimental, PMID 19383770
- S-adenosyl-L-methionine + glutathione => S-methylglutathione + S-adenosyl-L-homocysteine + H+ (EC 2.1.1; RXN-19922)
   enzyme: S-adenosyl-L-methionine:glutathione methyltransferase, encoded by cheR (b1884); evidence: experimental, PMID 3512532
- S-adenosyl-L-methionine + a uridine32 in tRNA => a 2-O-methyluridine32 in tRNA + S-adenosyl-L-homocysteine + H+ (EC 2.1.1.200; RXN-11867)
   enzyme: tRNA Um32 methyltransferase, encoded by trmJ (b2532); Km tRNA-Gln(CUG) 5.79 µM, tRNA-Gln(UUG) 9.88 µM; kcat tRNA-Gln(CUG) 0.0235 /s, tRNA-Gln(UUG) 0.02 /s; evidence: experimental, PMID 16848900, 26202969
- S-adenosyl-L-methionine + cytosine1407 in 16S rRNA => S-adenosyl-L-homocysteine + 5-methylcytosine1407 in 16S rRNA + H+ (EC 2.1.1.178; RXN-11593)
   enzyme: 16S rRNA m5C1407 methyltransferase, encoded by rsmF (b1835); evidence: experimental, PMID 16678201
- S-adenosyl-L-methionine + a [ribosomal protein uL3]-L-glutamine => a [ribosomal protein uL3]-N5-methyl-L-glutamine + S-adenosyl-L-homocysteine + H+ (EC 2.1.1.298; RXN0-1241)
   enzyme: protein-glutamine N-methyltransferase, encoded by prmB (b2330); evidence: experimental, PMID 11847124, 331083
- S-adenosyl-L-methionine + a cytidine34 in tRNA => a 2'-O-methylcytidine34 in tRNA + S-adenosyl-L-homocysteine + H+ (EC 2.1.1.207; RXN-11860)
   enzyme: tRNA (cytidine-2'-O)-ribose methyltransferase, encoded by trmL (b3606); Km a cytidine34 in tRNA 3.39 µM; kcat a cytidine34 in tRNA 0.00733333 /s; evidence: experimental, PMID 20855540, 23804755
- S-adenosyl-L-methionine + cytidine2498 in 23S rRNA => 2-O-methylcytidine2498 in 23S rRNA + S-adenosyl-L-homocysteine + H+ (EC 2.1.1.186; RXN-11589)
   enzyme: 23S rRNA 2'-O-ribose C2498 methyltransferase, encoded by rlmM (b2806); evidence: experimental, PMID 19400805
- S-adenosyl-L-methionine + trans-aconitate => (E)-3-(methoxycarbonyl)pent-2-enedioate + S-adenosyl-L-homocysteine (EC 2.1.1.144; RXN0-2441)
   enzyme: trans-aconitate 2-methyltransferase, encoded by tam (b1519); inhibited by S-adenosyl-L-homocysteine; Km trans-aconitate 520 µM, trans-aconitate 320 µM, citrate 6900 µM, D-threo-isocitrate 6000 µM, cis-aconitate 4600 µM, S-adenosyl-L-methionine 5 µM; evidence: experimental, PMID 10224113, 11329290. Note: The reaction generates monomethyl esters of trans-aconitate, and di- or tri-methyl esters are not observed [PMID 10224113].
- S-adenosyl-L-methionine + a [protein]-L-β-isoaspartate => S-adenosyl-L-homocysteine + a protein L-β-isoaspartate α-methyl ester (EC 2.1.1.77; 2.1.1.77-RXN)
   enzyme: protein-L-isoaspartate(D-aspartate) O-methyltransferase, encoded by pcm (b2743); Km a [protein]-L-β-isoaspartate 160 µM; evidence: experimental, PMID 1860862, 9784234, 14527954. Note: Km values for the peptides LAKY and HA have been measured at 50.6 and 11.8 µM, respectively [PMID 9784234]. Kinetic data in [PMID 14527954] was measured with fully deamindated HPr.
- S-adenosyl-L-methionine + guanine46 in tRNA => N7-methylguanine46 in tRNA + S-adenosyl-L-homocysteine (EC 2.1.1.33; TRNA-GUANINE-N7--METHYLTRANSFERASE-RXN)
   enzyme: tRNA m7G46 methyltransferase, encoded by trmB (b2960); Km S-adenosyl-L-methionine 6 µM; kcat S-adenosyl-L-methionine 3.6 /s; evidence: experimental, PMID 12730187, 15789416, 32385137. Note: The enzyme was first characterized in E. coli W [PMID 14245405] and E. coli MRE 600 [PMID 794833].
- S-adenosyl-L-methionine + guanine527 in 16S rRNA => S-adenosyl-L-homocysteine + N7-methylguanine527 in 16S rRNA (EC 2.1.1.170; RXN-11578)
   enzyme: 16S rRNA m7G527 methyltransferase, encoded by rsmG (b3740); evidence: experimental, PMID 17238915. Note: The Kd for SAM is 0.39 µM [PMID 22337945].
- an N10-formyl-tetrahydrofolate + L-methionyl-tRNAfmet => a tetrahydrofolate-glutamate + N-formyl-L-methionyl-tRNAfmet + H+ (EC 2.1.2.9; METHIONYL-TRNA-FORMYLTRANSFERASE-RXN)
   enzyme: 10-formyltetrahydrofolate:L-methionyl-tRNAfMet N-formyltransferase, encoded by fmt (b3288); cofactors: Mg2+, K+; Km L-methionyl-tRNAfmet 0.35 µM, an N10-formyl-tetrahydrofolate 13.5 µM; evidence: experimental, PMID 6989606, 6995120, 9843398, 10694387. Note: Partial purification of the enzyme was first reported from E. coli B [PMID 5337045].  The enzyme is specific for methionyl-initiator tRNAmet; it does not formylate methionyl-elongator tRNAMet. The enzyme is able to bind uncharged tRNAfMet, but it has higher affinity for the charged methionyl-tRNAfMet [PMID 6989606].
- S-adenosyl-L-methionine + guanine1835 in 23S rRNA => S-adenosyl-L-homocysteine + N2-methylguanine1835  in 23S rRNA + H+ (EC 2.1.1.174; RXN-11635)
   enzyme: 23S rRNA m2G1835 methyltransferase, encoded by rlmG (b3084); evidence: experimental, PMID 17010380
- S-adenosyl-L-methionine + guanine745 in 23S rRNA => N1-methylguanine745 in 23S rRNA + S-adenosyl-L-homocysteine + H+ (EC 2.1.1.187; RXN-11573)
   enzyme: 23S rRNA m1G745 methyltransferase, encoded by rlmA (b1822); cofactors: Zn2+; evidence: experimental, PMID 9440525, 11501991, 4921251, 4580201
- S-adenosyl-L-methionine + a 5-(methoxycarbonylmethoxy)uridine34 in tRNA => a 5-(methoxycarbonylmethoxy)-2'-O-methyluridine34 in tRNA + S-adenosyl-L-homocysteine + H+ (EC 2.1.1; RXN0-7168)
   enzyme: tRNA (5-methoxycarbonylmethoxyuridine)-ribose methyltransferase, encoded by trmL (b3606); evidence: experimental, PMID 26681692
- S-adenosyl-L-methionine + uracil1939 in 23S rRNA => 5-methyluracil1939 in 23S rRNA + S-adenosyl-L-homocysteine + H+ (EC 2.1.1.190; RXN-11601)
   enzyme: 23S rRNA m5U1939 methyltransferase, encoded by rlmD (b2785); cofactors: [4Fe-4S] iron-sulfur cluster; Km S-adenosyl-L-methionine 26 µM; kcat S-adenosyl-L-methionine 0.06 /s; evidence: experimental, PMID 11779873, 12907714
- S-adenosyl-L-methionine + a [release factor]-L-glutamine => a [release factor]-N5-methyl-L-glutamine + S-adenosyl-L-homocysteine + H+ (EC 2.1.1.297; RXN-14992)
   enzyme: protein-(glutamine-N5) methyltransferase, encoded by prmC (b1212); evidence: experimental, PMID 11805295, 11847124
- S-adenosyl-L-methionine + adenine1618 in 23S rRNA => an N6-methyladenine1618 in 23S rRNA + S-adenosyl-L-homocysteine + H+ (EC 2.1.1.181; RXN-11596)
   enzyme: 23S rRNA m6A1618 methyltransferase, encoded by rlmF (b0807); evidence: experimental, PMID 18021804
- S-adenosyl-L-methionine + a cytosine in DNA => a DNA 5-methylcytosine + S-adenosyl-L-homocysteine + H+ (EC 2.1.1.37; DNA-CYTOSINE-5--METHYLTRANSFERASE-RXN)
   enzyme: DNA-cytosine methyltransferase, encoded by dcm (b1961); inhibited by S-tubercidinylhomocysteine (competitive), S-adenosyl-L-homocysteine (competitive); evidence: experimental, PMID 14921, 3011742
- S-adenosyl-L-methionine + a guanine1516 in 16S rRNA => an N2-methylguanine1516 in 16S rRNA + S-adenosyl-L-homocysteine + H+ (EC 2.1.1.242; RXN0-6731)
   enzyme: 16S rRNA m2G1516 methyltransferase, encoded by rsmJ (b3497); evidence: experimental, PMID 22079366
- S-adenosyl-L-methionine + a uracil54 in tRNA => a tRNA containing 5-methyluridine54 + S-adenosyl-L-homocysteine + H+ (EC 2.1.1.35; TRNA-URACIL-5--METHYLTRANSFERASE-RXN)
   enzyme: tRNA(m5U54)methyltransferase, encoded by trmA (b3965); activated by Mg2+; Km a uracil54 in tRNA 0.08 µM, a uracil54 in tRNA 0.82 µM, S-adenosyl-L-methionine 17 µM, a uracil54 in tRNA 1.1 µM, S-adenosyl-L-methionine 12.5 µM; kcat a uracil54 in tRNA 0.091 /s; evidence: experimental, PMID 2461858, 6997293, 2190591, 8054847, 2007136, 1754383, 7532997, 8794745, 23603891, 32597953, 32385137. Note: The preferred substrate is unmodified tRNA [PMID 32385137].
- S-adenosyl-L-methionine + a 5-carboxymethylaminomethyluridine34 in tRNALeu => a 5-carboxymethylaminomethyl-2'-O-methyluridine34 in tRNALeu + S-adenosyl-L-homocysteine + H+ (EC 2.1.1.207; RXN-11865)
   enzyme: tRNA (5-carboxymethylaminomethyluridine)-ribose methyltransferase, encoded by trmL (b3606); Km a 5-carboxymethylaminomethyluridine34 in tRNALeu 1.17 µM; kcat a 5-carboxymethylaminomethyluridine34 in tRNALeu 0.00983333 /s; evidence: experimental, PMID 20855540, 23804755
- S-adenosyl-L-methionine + cytosine967 in 16S rRNA => 5-methylcytosine967 in 16S rRNA + S-adenosyl-L-homocysteine + H+ (EC 2.1.1.176; RXN-11591)
   enzyme: 16S rRNA m5C967 methyltransferase, encoded by rsmB (b3289); Km cytosine967 in 16S rRNA 0.67 µM; kcat cytosine967 in 16S rRNA 0.012 /s; evidence: experimental, PMID 10194318, 10026269, 1766869
- 2 S-adenosyl-L-methionine + adenine2503 in 23S rRNA + 2 reduced [2Fe-2S] ferredoxin => S-adenosyl-L-homocysteine + L-methionine + 5'-deoxyadenosine + 2-methyladenine2503 in 23S rRNA + 2 oxidized [2Fe-2S] ferredoxin (EC 2.1.1.192; RXN-11586)
   enzyme: 23S rRNA m2A2503 methyltransferase, encoded by rlmN (b2517); cofactors: [4Fe-4S] iron-sulfur cluster; kcat adenine2503 in 23S rRNA 0.0095 /s; evidence: experimental, PMID 18025251, 20184321, 27081063. Note: S-adenosylmethionine is both the methyl donor and the source of the 5'-deoxyadenosyl radical [PMID 20184321].
- S-adenosyl-L-methionine + a guanosine18 in tRNA => a 2'-O-methylguanosine18 in tRNA + S-adenosyl-L-homocysteine + H+ (EC 2.1.1.34; 2.1.1.34-RXN)
   enzyme: tRNA (Gm18) 2'-O-methyltransferase, encoded by trmH (b3651); evidence: experimental, PMID 9321663, 23867454
- S-adenosyl-L-methionine + cytidine1402 in 16S rRNA => S-adenosyl-L-homocysteine + 2'-O-methylcytidine1402 in 16S rRNA + H+ (EC 2.1.1.198; RXN-11637)
   enzyme: 16S rRNA 2'-O-ribose C1402 methyltransferase, encoded by rsmI (b3146); evidence: experimental, PMID 19965768
- S-adenosyl-L-methionine + guanine2445 in 23S rRNA => S-adenosyl-L-homocysteine + N2-methylguanine2445 in 23S rRNA + H+ (EC 2.1.1.173; RXN-11574)
   enzyme: 23S rRNA m2G2445 methyltransferase, encoded by rlmL (b0948); evidence: experimental, PMID 17010378, 22362734
- S-adenosyl-L-methionine + cytosine1962 in 23S rRNA => 5-methylcytosine1962 in 23S rRNA + S-adenosyl-L-homocysteine + H+ (EC 2.1.1.191; RXN-11602)
   enzyme: 23S rRNA m5C1962 methyltransferase, encoded by rlmI (b0967); evidence: experimental, PMID 18786544
- S-adenosyl-L-methionine + uracil1498 in 16S rRNA => S-adenosyl-L-homocysteine + N3-methyluracil1498 in 16S rRNA + H+ (EC 2.1.1.193; RXN-11598)
   enzyme: 16S rRNA m3U1498 methyltransferase, encoded by rsmE (b2946); Km S-adenosyl-L-methionine 26.7 µM, uracil1498 in 16S rRNA 2 µM; kcat S-adenosyl-L-methionine 0.0007 /s, uracil1498 in 16S rRNA 0.0013 /s; evidence: experimental, PMID 16431987, 17872509, 22925577. Note: The Km for 16S rRNA is measured as a Km for the physiological substrate, 30S ribosomal subunits [PMID 17872509].
- 2 S-adenosyl-L-methionine + an adenine37 in tRNA + 2 reduced [2Fe-2S] ferredoxin => S-adenosyl-L-homocysteine + L-methionine + 5'-deoxyadenosine + a 2-methyladenine37 in tRNA + 2 oxidized [2Fe-2S] ferredoxin (EC 2.1.1; RXN0-7007)
   enzyme: tRNA m2A37 methyltransferase, encoded by rlmN (b2517); cofactors: [4Fe-4S] iron-sulfur cluster; kcat an adenine37 in tRNA 0.008 /s; evidence: experimental, PMID 22891362, 27081063
- S-adenosyl-L-methionine + guanine37 in tRNA => N1-methylguanine37 in tRNA + S-adenosyl-L-homocysteine + H+ (EC 2.1.1.228; RXN-12458)
   enzyme: tRNA m1G37 methyltransferase, encoded by trmD (b2607); cofactors: Mg2+; inhibited by S-adenosyl-L-homocysteine (competitive), sinefungin (competitive), adenosine (competitive); Km guanine37 in tRNA 3.1 µM, guanine37 in tRNA 2.8 µM, guanine37 in tRNA 5 µM, S-adenosyl-L-methionine 8 µM; kcat guanine37 in tRNA 0.093 /s, guanine37 in tRNA 0.0166667 /s, guanine37 in tRNA 0.09 /s; evidence: experimental, PMID 26253967, 6337136, 342495, 1618846, 9220956, 14583191, 15248782, 17868690, 20452364, 21602303, 23986443, 25219964
- S-adenosyl-L-methionine + a cytidine 32 in tRNA => a 2-O-methylcytidine32 in tRNA + S-adenosyl-L-homocysteine + H+ (EC 2.1.1.200, 2.1.1.205; RXN-11866)
   enzyme: tRNA Cm32 methyltransferase, encoded by trmJ (b2532); Km tRNA-Ser(UGA) 11.82 µM, tRNA-Trp(CCA) 0.94 µM, tRNA-initiator Met(CAU) 0.81 µM, tRNA-initiator Met(CAU) 0.67 µM; kcat tRNA-Ser(UGA) 0.0383333 /s, tRNA-Trp(CCA) 0.0218333 /s, tRNA-initiator Met(CAU) 0.0236667 /s, tRNA-initiator Met(CAU) 0.0253333 /s; evidence: experimental, PMID 16848900, 26202969
- S-adenosyl-L-methionine + a 23S rRNA pseudouridine1915 => S-adenosyl-L-homocysteine + a 23S rRNA N3-methylpseudouridine1915 + H+ (EC 2.1.1.177; RXN-11592)
   enzyme: 23S rRNA m3Ψ1915 methyltransferase, encoded by rlmH (b0636); Km a 23S rRNA pseudouridine1915 0.51 µM, S-adenosyl-L-methionine 27 µM; kcat a 23S rRNA pseudouridine1915 0.0416667 /s, a 23S rRNA pseudouridine1915 0.0825 /s, S-adenosyl-L-methionine 0.106667 /s; evidence: experimental, PMID 18755835, 18755836, 20817755, 28428565
- S-adenosyl-L-methionine + adenine2030 in 23S rRNA => N6-methyladenine2030 in 23S rRNA + S-adenosyl-L-homocysteine + H+ (EC 2.1.1.266; RXN0-6998)
   enzyme: 23S rRNA m6A2030 methyltransferase, encoded by rlmJ (b3499); evidence: experimental, PMID 22847818
- S-adenosyl-L-methionine + uridine2552 in 23S rRNA => 2-O-methyluridine2552 in 23S rRNA + S-adenosyl-L-homocysteine + H+ (EC 2.1.1.166; RXN-11845)
   enzyme: 23S rRNA 2'-O-ribose U2552 methyltransferase, encoded by rlmE (b3179); Km S-adenosyl-L-methionine 3.7 µM, uridine2552 in 23S rRNA 0.8 µM; kcat S-adenosyl-L-methionine 0.001 /s; evidence: experimental, PMID 10748051, 10983982, 12181314
- S-adenosyl-L-methionine + guanosine2251 in 23S rRNA => 2-O-methylguanosine2251 in 23S rRNA + S-adenosyl-L-homocysteine + H+ (EC 2.1.1.185; RXN-11588)
   enzyme: 23S rRNA 2'-O-ribose G2251 methyltransferase, encoded by rlmB (b4180); evidence: experimental, PMID 11698387
- S-adenosyl-L-methionine + an N6-L-threonylcarbamoyladenine37 in tRNA => an N6-methyl-threonylcarbamoyladenosine 37 in tRNA + S-adenosyl-L-homocysteine + H+ (EC 2.1.1; RXN0-7114)
   enzyme: tRNA m6t6A37 methyltransferase, encoded by trmO (b0195); evidence: experimental, PMID 25063302
- S-adenosyl-L-methionine + guanine2069 in 23S rRNA => N7-methylguanine2069 in 23S rRNA + S-adenosyl-L-homocysteine (EC 2.1.1.264; RXN0-6950)
   enzyme: 23S rRNA m7G2069 methyltransferase, encoded by rlmL (b0948); evidence: experimental, PMID 22210896, 22362734
- S-adenosyl-L-methionine + an adenine in DNA => S-adenosyl-L-homocysteine + an N6-methyladenine in DNA + H+ (EC 2.1.1.72; 2.1.1.72-RXN)
   enzyme: DNA adenine methyltransferase, encoded by dam (b3387); inhibited by S-adenosyl-L-homocysteine (competitive), sinefungin (competitive); Km S-adenosyl-L-methionine 2.8 µM, an adenine in DNA 0.0036 µM, S-adenosyl-L-methionine 12 µM, S-adenosyl-L-methionine 6 µM, an adenine in DNA 0.0255 µM, S-adenosyl-L-methionine 1.5 µM, S-adenosyl-L-methionine 6.5 µM, an adenine in DNA 0.0036 µM, an adenine in DNA 0.023 µM, an adenine in DNA 0.0809 µM, S-adenosyl-L-methionine 12.2 µM; kcat an adenine in DNA 0.0151667 /s, an adenine in DNA 0.055 /s, an adenine in DNA 0.0416667 /s, an adenine in DNA 0.00233333 /s, an adenine in DNA 0.06 /s, an adenine in DNA 0.316667 /s, an adenine in DNA 0.0038 /s, an adenine in DNA 0.0208 /s; evidence: experimental, PMID 2263505, 9191027, 10391886, 23202331, 23406194, 25323974, 26030413, 26421322, 368070, 370402, 7037767, 2201947, 1862071, 1590763, 7478992, 12079349, 15276835, 15456775, 17545164, 19419959, 19580332. Note: Kinetic parameters with a variety of modified oligonucleotide substrates have been measured [PMID 7478992, 9191027]. Kinetic parameters reported from [PMID 19419959] are those for the preferred substrate; parameters for the non-preferred substrate were measured as well.  Dam has also been shown to methylate cytosine residues at position N4 when they are located in base mismatches in the target sequence (GCTC/GATC) [PMID 10391886].
   enzyme: DNA adenine methyltransferase, encoded by yhdJ (b3262); evidence: experimental, PMID 17400740
- S-adenosyl-L-methionine + cytidine1402 in 16S rRNA => S-adenosyl-L-homocysteine + N4-methylcytidine1402  in 16S rRNA + H+ (EC 2.1.1.199; RXN-11638)
   enzyme: 16S rRNA m4C1402 methyltransferase, encoded by rsmH (b0082); evidence: experimental, PMID 19965768
- S-adenosyl-L-methionine + guanine1207 in 16S rRNA => S-adenosyl-L-homocysteine + N2-methylguanine1207 in 16S rRNA + H+ (EC 2.1.1.172; RXN-11576)
   enzyme: 16S rRNA m2G1207 methyltransferase, encoded by rsmC (b4371); cofactors: Mg2+; evidence: experimental, PMID 9873033
- an N10-formyl-7,8-dihydrofolate + L-methionyl-tRNAfmet => a 7,8-dihydrofolate + N-formyl-L-methionyl-tRNAfmet + H+ (EC 2.1.2.9; RXN0-7422)
   enzyme: 10-formyldihydrofolate:L-methionyl-tRNAfMet N-formyltransferase, encoded by fmt (b3288); evidence: experimental, PMID 36745551. Note: Fmt can utilize 10-formyldihydrofolate as an alternative substrate [PMID 36745551].
- 2 S-adenosyl-L-methionine + uroporphyrinogen-III => 2 S-adenosyl-L-homocysteine + precorrin-2 + H+ (EC 2.1.1.107; RXN-13403)
   enzyme: uroporphyrinogen-III C-methyltransferase, encoded by cysG (b3368); evidence: experimental, PMID 2407234. Note: This is the overall reaction for the two sub-reactions shown below. Note that the Enzyme Commission has designated synonyms containing the word "uroporphyrin" as incorrect, so they are not shown here.
- 4 S-adenosyl-L-methionine + adenine1518/adenine1519 in 16S rRNA => N6-dimethyladenine1518/N6-dimethyladenine1519in 16S rRNA + 4 S-adenosyl-L-homocysteine + 4 H+ (EC 2.1.1.182; RXN-11633)
   enzyme: 16S rRNA m62A1518,m62A1519 dimethyltransferase, encoded by rsmA (b0051); cofactors: Mg2+; Km S-adenosyl-L-methionine 4 µM; evidence: experimental, PMID 7005624, 4567337, 383712, 2207142, 16620761, 4610401, 3905517, 7538324, 22142337
